Organism: Mus musculus
Source: CORUM 5.0

Subunits:
1. Nr1d1
2. Per2

Complex: Per2-Rev-Erb(alpha) complex